sesquiterpenes biosynthetic gene cluster (FunBGCs FBGC00459)

Organism: Cyclocybe aegerita AAE3_06595
Core enzymes: TC (Class1)

Genes, in cluster order
- agr8 (QGA30884.1): terpene synthase Agr8

References: PMID 32233445, doi:10.1021/acschembio.0c00155